Organism: Alkaliphilus metalliredigens (strain QYMF)

Sub-pathway: L-glutamate 5-semialdehyde from L-glutamate
Step 1 of 2: Glutamate 5-kinase, gene proB (Amet_3645), UniProt A6TU99, EC 2.7.2.11
  L-glutamate + ATP = L-glutamyl 5-phosphate + ADP [RHEA:14877]
  Location: Cytoplasm
  Function: Catalyzes the transfer of a phosphate group to glutamate to form L-glutamate 5-phosphate.
  Evidence for the pathway: by sequence model
Step 2 of 2: Gamma-glutamyl phosphate reductase, gene proA (Amet_3646), UniProt A6TUA0, EC 1.2.1.41
  L-glutamate 5-semialdehyde + phosphate + NADP(+) = L-glutamyl 5-phosphate + NADPH + H(+) [RHEA:19541]
  Location: Cytoplasm
  Evidence for the pathway: by sequence model

Pathway: L-proline biosynthesis (amino-acid biosynthesis) in Alkaliphilus metalliredigens (strain QYMF).
